Curated chemical-gene interactions, Comparative Toxicogenomics Database
Organism: Mus musculus

Interactions in context:
- [Chromium Alloys co-treated with titanium alloy (TiAl6V4) co-treated with the compound co-treated with Silicon Dioxide] results in increased expression of IL1A protein (PMID 12168658)
- lipopolysaccharide, E coli O55-B5 promotes the reaction [[Chromium Alloys co-treated with titanium alloy (TiAl6V4) co-treated with the compound co-treated with Silicon Dioxide] results in increased expression of IL1A protein] (PMID 12168658)
- [Chromium Alloys co-treated with titanium alloy (TiAl6V4) co-treated with the compound co-treated with Silicon Dioxide] results in increased expression of IL1B protein (PMID 12168658)
- lipopolysaccharide, E coli O55-B5 promotes the reaction [[Chromium Alloys co-treated with titanium alloy (TiAl6V4) co-treated with the compound co-treated with Silicon Dioxide] results in increased expression of IL1B protein] (PMID 12168658)
- [Chromium Alloys co-treated with titanium alloy (TiAl6V4) co-treated with the compound co-treated with Silicon Dioxide] results in increased expression of TNF protein (PMID 12168658)
- lipopolysaccharide, E coli O55-B5 promotes the reaction [[Chromium Alloys co-treated with titanium alloy (TiAl6V4) co-treated with the compound co-treated with Silicon Dioxide] results in increased expression of TNF protein] (PMID 12168658)

Compound: titanium nitride (MeSH C041500)
